EC 4.2.3.108, 1,8-cineole synthase (SABIO-RK enzyme)
Other names: geranyl-diphosphate diphosphate-lyase (cyclizing, 1,8-cineole-forming); 1,8-cineole cyclase; geranyl pyrophoshate:1,8-cineole cyclase; 1,8-cineole synthetase
Class: Lyases > Carbon-oxygen lyases > Acting on phosphates

Reactions measured:
- H2O + Geranyl diphosphate <-> Diphosphate + 1,8-Cineole